Pathway figure: RTK pathways
Paper: Calcium and Neural Stem Cell Proliferation. Dafne Astrid Díaz-Piña, et al. Int J Mol Sci. 2024 Apr;25(7). PMC11012558, F6
Automatic matches of the figure's words to Homo sapiens gene names (unchecked): EGFR, PDGFRA, IGF1R, PDK1, STAT3, CCND1

Caption: RTK pathways. Scheme showing the pathways activated by RTKs. The pathways in the black arrows are the PLCγs and the cross-taking with GPCR receptors, both promoting an increase in [Ca2+]i. Created using BioRender.com
